Candidate Mus musculus genes, from OCR of the figure and alias matching: oh, Gapdh, Apo, da, Nedd8

Caption: a) Tetrameric GAPDH performs its canonical function catalyzing oxidative phosphorylation of glcyeraldyhyde-3-phosphate in the cytosol. The monomeric form plays a moonlighting role in the nucleus, converting uracil to cytosine. PDB ID human GAPDH: 4WNC.b) Holo-aconitase (Aco) in iron-rich (normal) conditions is bound to a [4Fe-4S] cluster and interconverts citrate and isocitrate as part of the citric acid cycle. In iron-deficient conditions, holo-aconitase loses the [4Fe-4S] cluster and undergoes structural changes, losing its enzymatic ability. The resultant apo form binds mRNA transcripts housing iron-response elements (IREs). Depending on the position of the IRE relative to the coding region (3´ or 5´), the apo-aconitase binding can either block degradation or ribosomal binding, respectively. TCA, tricarboxylic acid. Grey dots and cube respectively illustrate free ions and the bound [4Fe-4S] cluster.c) Glycyl-tRNA synthetase (GlyRS) canonically charges tRNAGly with glycine, a process essential for protein synthesis. GlyRS also participates in controlling global neddylation levels by interacting with various components within the neddylation-dependent cell signaling pathway for proliferation and survival. GlyRS directly interacts with NEDD8, a ubiquitin-like protein, and activated (neddylated) Ubc12 (an E2 enzyme in the neddylation pathway). This process ultimately leads to activation of cullin proteins through neddylation, allowing the cell to progress through the cell cycle. PDB ID: human GlyRS 2ZT5.d) RNR-α forms a heterotetramer with RNR-β or RNR-p53β. The resulting complex constitutes the minimally-required quaternary state for reductase activity that catalyzes the reduction of NDPs (N=A,U,G,C) to dNDPs. RNR catalysis is the only means available for de novo dNTP synthesis required for DNA replication and repair. Binding of the di- and/or triphosphates of the indicated compounds to RNR-α results in formation of hexameric states, ultimately leading to anti-proliferation effects. PDB IDs: Human RNR-α dimer: 3HND, human RNR-α hexamer: 6AUI. Ribbon structure of heterotetramer is a model for an enzymatically active RNR-complex derived from E. coli RNR-subunits: 4R1R, 3R1R, 1RIB.
Paper: The more the merrier: How homo-oligomerization alters the interactome and function of ribonucleotide reductase. Marcus J. C. Long, et al. Curr Opin Chem Biol. ;54:10-18. PMC7131891, F1
Pathway figure: More the merrier: How homo-oligomerization alters the interactome and function of ribonucleotide reductase
